An enzyme

## Reaction
  formate + a quinone = CO2 + a quinol

## Reactions in KEGG
  Formate + Quinone <=> CO2 + Hydroquinone (R09494)

## Substrates
  formate; quinone

## Products
  CO2; quinol

The enzyme described above: formate dehydrogenase-N
EC 1.17.5.3
Class: Oxidoreductases > Acting on CH or CH2 groups > With a quinone or similar compound as acceptor
Systematic name: formate:quinone oxidoreductase
Also called: Fdh-N; FdnGHI; nitrate-inducible formate dehydrogenase; formate dehydrogenase N; FDH-N; nitrate inducible Fdn; nitrate inducible formate dehydrogenase

## Comment
  The enzyme contains molybdopterin-guanine dinucleotides, five [4Fe-4S] clusters and two heme b groups. Formate dehydrogenase-N oxidizes formate in the periplasm, transferring electrons via the menaquinone pool in the cytoplasmic membrane to a dissimilatory nitrate reductase (EC 1.7.5.1), which transfers electrons to nitrate in the cytoplasm. The system generates proton motive force under anaerobic conditions [3].

## Orthologs
  formate dehydrogenase-N, alpha subunit (fdnG, K08348): E. coli fdnG

## History
  EC 1.17.5.3 created 2010 as EC 1.1.5.6, transferred 2017 to EC 1.17.5.3

## References
  Enoch HG and Lester RL. The purification and properties of formate dehydrogenase and nitrate reductase from Escherichia coli. J Biol Chem 250:6693-705 (1975) PMID:1099093
  Jormakka M et al. Molecular basis of proton motive force generation: structure of formate dehydrogenase-N. Science 295:1863-8 (2002) PMID:11884747
  Jormakka M et al. Purification and crystallization of the respiratory complex formate dehydrogenase-N from Escherichia coli. Acta Crystallogr D Biol Crystallogr 58:160-2 (2002) PMID:11752799
